Target: carbonic anhydrase 5A
Class: enzyme
Family: Carbonic anhydrases
Genes: human CA5A; mouse Ca5a; rat Ca5a

Ligands:
1. Approved drug: amphetamine (activator, activation; human; KA 810 nM.; PMID 30928874)
2. L-histidine (activator, activation; human; PMID 16807956)
3. histamine (activator, activation; human; KA 10 nM.; PMID 30928874)